MNXR196713: 2-amino-5-carboxymuconate 6-semialdehyde deaminase

Reaction: (2Z,4Z)-2-hydroxy-5-carboxymuconate-6-semialdehyde (MNXM1369703) + NH4(+) (MNXM729302) = H(+) (MNXM1) + (2Z,4Z)-2-amino-5-formylhexa-2,4-dienedioate (MNXM97277) + H2O (WATER)
Mass and charge balanced.
EC numbers: 3.5.99

The same reaction in each source database:
- MetaCyc RXN-13135 (2-amino-5-carboxymuconate 6-semialdehyde deaminase): H+ + (2Z,4Z)-2-amino-5-formylhexa-2,4-dienedioate + H2O => (2Z,4Z)-2-hydroxy-5-carboxymuconate-6-semialdehyde + ammonium
